Sorafenib Metabolism Pathway (old) (SMP0000648, PW000624)

Organism: Homo sapiens
Category: Metabolite Pathway / Drug Metabolism

Description
Sorafenib is a drug that belongs to the antineoplastics drug class, which is the drug class relating to the treatment of cancer, specifically renal, hepatic and thyroid cancers. This drug works by stopping cancerous tumour progress and stopping therapy replication pf potentially malignant cells. It does this by inhibiting protein synthesis, as we will explore in the pathway. Sorafenib is administered orally, in a tablet form taken twice daily without food. Once ingested, sorafenib finds itself in the endoplasmic reticulum membrane , where it inhibits cytochrome P450 2B6, cytochrome P450 2C8, cytochrome P450 2C9 and UDP-glucuronosyltransferase 1-1. Sorafenib is also catalyzed, with the help uridine diphosphate glucuronic acid and the enzyme UDP-glucuronosyltransferase 1-9 to sorafenib b-D-glucuronide with a by-product of uridine 5’-diphosphate. Sorafenib also undergoes a transformation without the use of catalytic enzymes and becomes sorafenib metabolite M4 and subsequently becomes sorafenib metabolite M5. In another reaction, sorafenib teams up with water and oxygen, using cytochrome P450 3A4 to create sorafenib N-oxide and hydrogen peroxide. Sorafenib N-oxide then undergoes two more reactions, one where it becomes sorafenib N-oxide glucuronide, and another where it becomes sorafenib metabolite M1. Sorafenib metabolite M1 is also attached to another reaction, as sorafenib creates sorafenib metabolite M3, sorafenib metabolite M1 is also created from this metabolite.

Proteins
Cytochrome P450 3A4 (CYP3A4, P08684); Cytochrome P450 2B6 (CYP2B6, P20813); Cytochrome P450 2C8 (CYP2C8, P10632); Cytochrome P450 2C9 (CYP2C9, P11712); UDP-glucuronosyltransferase 1-9 (UGT1A9, O60656); UDP-glucuronosyltransferase 1-1 (UGT1A1, P22309); DnaJ homolog subfamily B member 11 (DNAJB11, Q9UBS4); HSP90B1 protein (HSP90B1, Q96GW1); Stromal cell-derived factor 2-like protein 1 (SDF2L1, Q9HCN8); Endoplasmic reticulum resident protein 29 (ERP29, P30040); Protein disulfide-isomerase A4 (PDIA4, P13667); Protein disulfide-isomerase A6 (PDIA6, Q15084); Peptidyl-prolyl cis-trans isomerase B (PPIB, P23284); HYOU1 protein (HYOU1, Q6IN67); Protein disulfide-isomerase A2 (PDIA2, Q13087); 78 kDa glucose-regulated protein (HSPA5, P11021)

Metabolites
Hydrogen peroxide; Oxygen; Sorafenib; Sorafenib N-oxide; Sorafenib N-oxide glucuronide; Sorafenib metabolite M1; Sorafenib metabolite M3; Sorafenib metabolite M4; Sorafenib metabolite M5; Sorafenib β-D-Glucuronide; Uridine 5'-diphosphate; Uridine diphosphate glucuronic acid; Water

Steps
1. Sorafenib => Sorafenib metabolite M3; in Cytosol
2. Sorafenib => Sorafenib metabolite M4; in Cytosol
3. Sorafenib metabolite M4 => Sorafenib metabolite M5; in Cytosol
4. Uridine diphosphate glucuronic acid + Sorafenib => Uridine 5'-diphosphate + Sorafenib β-D-Glucuronide; enzyme: UDP-glucuronosyltransferase 1-9 (UGT1A9); EC 2.4.1.17; in Endoplasmic Reticulum Membrane
5. Water + Oxygen + Sorafenib => Hydrogen peroxide + Sorafenib N-oxide; enzyme: Cytochrome P450 3A4 (CYP3A4); in Endoplasmic Reticulum Membrane
6. Sorafenib N-oxide => Sorafenib N-oxide glucuronide; in Endoplasmic Reticulum Membrane
7. Sorafenib N-oxide + Sorafenib metabolite M3 => Sorafenib metabolite M1; in Endoplasmic Reticulum Membrane

Regulation
Inhibition (-): Cytochrome P450 2B6 (CYP2B6) [Cytosol]; Inhibition of Cytochrome P450 2B6; Sorafenib [Cytosol]
Inhibition (-): Cytochrome P450 2C8 (CYP2C8); Inhibition of Cytochrome P450 2C8; Sorafenib [Cytosol]
Inhibition (-): Cytochrome P450 2C9 (CYP2C9) [Cytosol]; Sorafenib [Cytosol]; Inhibition of Cytochrome P450 2C9
Inhibition (-): UDP-glucuronosyltransferase 1-1 (HSPA5, DNAJB11, PPIB, SDF2L1, PDIA4, PDIA2, UGT1A1, ERP29, HYOU1, HSP90B1, PDIA6) [Cytosol]; Sorafenib [Cytosol]; Inhibition of UDP-glucuronosyltransferase 1-1

Linked pathways
Inhibition of Cytochrome P450 2B6; Inhibition of Cytochrome P450 2C8; Inhibition of Cytochrome P450 2C9; Inhibition of UDP-glucuronosyltransferase 1-1

References
PMID 11470993, PMID 15190123, PMID 2573390, PMID 11668219, PMID 3500169, PMID 3697070, PMID 2827463, PMID 14702039, PMID 29706351, PMID 11147971, PMID 10827079